Organism: Xanthomonas oryzae pv. oryzae (strain MAFF 311018)

Sub-pathway: S-adenosylmethioninamine from S-adenosyl-L-methionine
Step 1 of 1: S-adenosylmethionine decarboxylase proenzyme, gene speD (XOO3932), UniProt Q2NYE0, EC 4.1.1.50
  S-adenosyl-L-methionine + H(+) = S-adenosyl 3-(methylsulfanyl)propylamine + CO2 [RHEA:15981]
  Cofactors: pyruvate
  Function: Catalyzes the decarboxylation of S-adenosylmethionine to S-adenosylmethioninamine (dcAdoMet), the propylamine donor required for the synthesis of the polyamines spermine and spermidine from the diamine putrescine.
  Evidence for the pathway: by sequence model

Pathway: S-adenosylmethioninamine biosynthesis (amine and polyamine biosynthesis) in Xanthomonas oryzae pv. oryzae (strain MAFF 311018).
